Pathway: L-histidine biosynthesis
Organism: Leptospira interrogans serogroup Icterohaemorrhagiae serovar copenhageni (strain Fiocruz L1-130)

Class: Amino-acid biosynthesis

Sub-pathway: L-histidine from 5-phospho-alpha-D-ribose 1-diphosphate
Step 1 of 9: ATP phosphoribosyltransferase, gene hisG (LIC_12445), UniProt P62382, EC 2.4.2.17
  1-(5-phospho-beta-D-ribosyl)-ATP + diphosphate = 5-phospho-alpha-D-ribose 1-diphosphate + ATP [RHEA:18473]
  Location: Cytoplasm
  Function: Catalyzes the condensation of ATP and 5-phosphoribose 1-diphosphate to form N'-(5'-phosphoribosyl)-ATP (PR-ATP). Has a crucial role in the pathway because the rate of histidine biosynthesis seems to be controlled primarily by regulation of HisG enzymatic activity.
  Evidence for the pathway: by sequence model
Step 1 of 9: ATP phosphoribosyltransferase regulatory subunit, gene hisZ (LIC_12564), UniProt P62359
  Location: Cytoplasm
  Function: Required for the first step of histidine biosynthesis. May allow the feedback regulation of ATP phosphoribosyltransferase activity by histidine (By similarity).
Step 2 of 9: Phosphoribosyl-ATP pyrophosphatase, gene hisE (LIC_20062), UniProt P62347, EC 3.6.1.31
  1-(5-phospho-beta-D-ribosyl)-ATP + H2O = 1-(5-phospho-beta-D-ribosyl)-5'-AMP + diphosphate + H(+) [RHEA:22828]
  Location: Cytoplasm
  Evidence for the pathway: by sequence model
Step 3 of 9: Phosphoribosyl-AMP cyclohydrolase, gene hisI (LIC_13016), UniProt P62392, EC 3.5.4.19
  1-(5-phospho-beta-D-ribosyl)-5'-AMP + H2O = 1-(5-phospho-beta-D-ribosyl)-5-[(5-phospho-beta-D-ribosylamino)methylideneamino]imidazole-4-carboxamide [RHEA:20049]
  Location: Cytoplasm
Step 4 of 9: 1-(5-phosphoribosyl)-5-[(5-phosphoribosylamino)methylideneamino] imidazole-4-carboxamide isomerase, gene hisA (LIC_10114), UniProt P62354, EC 5.3.1.16
  1-(5-phospho-beta-D-ribosyl)-5-[(5-phospho-beta-D-ribosylamino)methylideneamino]imidazole-4-carboxamide = 5-[(5-phospho-1-deoxy-D-ribulos-1-ylimino)methylamino]-1-(5-phospho-beta-D-ribosyl)imidazole-4-carboxamide [RHEA:15469]
  Location: Cytoplasm
  Evidence for the pathway: by sequence model
Step 5 of 9: Imidazole glycerol phosphate synthase subunit HisF, gene hisF (LIC_11462), UniProt P62451, EC 4.3.2.10
  5-[(5-phospho-1-deoxy-D-ribulos-1-ylimino)methylamino]-1-(5-phospho-beta-D-ribosyl)imidazole-4-carboxamide + L-glutamine = D-erythro-1-(imidazol-4-yl)glycerol 3-phosphate + 5-amino-1-(5-phospho-beta-D-ribosyl)imidazole-4-carboxamide + L-glutamate + H(+) [RHEA:24793]
  Location: Cytoplasm
  Function: IGPS catalyzes the conversion of PRFAR and glutamine to IGP, AICAR and glutamate. The HisF subunit catalyzes the cyclization activity that produces IGP and AICAR from PRFAR using the ammonia provided by the HisH subunit.
  Evidence for the pathway: by sequence model
Step 5 of 9: Imidazole glycerol phosphate synthase subunit HisH, gene hisH (LIC_10113), UniProt P61780, EC 4.3.2.10, 3.5.1.2
  5-[(5-phospho-1-deoxy-D-ribulos-1-ylimino)methylamino]-1-(5-phospho-beta-D-ribosyl)imidazole-4-carboxamide + L-glutamine = D-erythro-1-(imidazol-4-yl)glycerol 3-phosphate + 5-amino-1-(5-phospho-beta-D-ribosyl)imidazole-4-carboxamide + L-glutamate + H(+) [RHEA:24793]
  L-glutamine + H2O = L-glutamate + NH4(+) [RHEA:15889]
  Location: Cytoplasm
  Evidence for the pathway: by sequence model
Step 6 of 9: Imidazoleglycerol-phosphate dehydratase, gene hisB (LIC_10112), UniProt P61660, EC 4.2.1.19
  D-erythro-1-(imidazol-4-yl)glycerol 3-phosphate = 3-(imidazol-4-yl)-2-oxopropyl phosphate + H2O [RHEA:11040]
  Location: Cytoplasm
  Evidence for the pathway: by sequence model
Step 7 of 9: Histidinol-phosphate aminotransferase, gene hisC (LIC_12508), UniProt Q72PG3, EC 2.6.1.9
  L-histidinol phosphate + 2-oxoglutarate = 3-(imidazol-4-yl)-2-oxopropyl phosphate + L-glutamate [RHEA:23744]
  Cofactors: pyridoxal 5'-phosphate
  Evidence for the pathway: by sequence model
Step 9 of 9: Histidinol dehydrogenase, gene hisD (LIC_11453), UniProt P62458, EC 1.1.1.23
  L-histidinol + 2 NAD(+) + H2O = L-histidine + 2 NADH + 3 H(+) [RHEA:20641]
  Cofactors: Zn(2+)
  Evidence for the pathway: by sequence model
